One subsystem of Kluyveromyces_marxianus-GEM, a genome-scale metabolic model of Kluyveromyces marxianus: 19 reactions and 10 genes.

1. 5,6,7,8-tetrahydrofolate:NAD+ oxidoreductase, EC 1.5.1.3
   dihydrofolic acid + 3 H+ + NADH -> NAD + THF  (cytoplasm)
   Genes: DFR1 [KLMA_20779]

2. Formate:tetrahydrofolate ligase (ADP-forming), EC 6.3.4.3
   ATP + formate + THF -> 10-formyl-THF + ADP + 2 H+ + phosphate  (cytoplasm)
   Genes: ADE3 [KLMA_60087] or MIS1 [KLMA_70359]

3. 10-Formyltetrahydrofolate:L-methionyl-tRNA N-formyltransferase, EC 2.1.2.9
   10-formyl-THF + Met-tRNA(Met) -> fMet-tRNA(fMet) + H+ + THF  (cytoplasm)
   Genes: KLMA_20043

4. 5,10-Methenyltetrahydrofolate 5-hydrolase (decyclizing), EC 3.5.4.9
   5,10-methenyl-THF + H2O <-> 10-formyl-THF + H+  (cytoplasm)
   Genes: ADE3 [KLMA_60087] or MIS1 [KLMA_70359]

5. 5,6,7,8-tetrahydrofolate:NADP+ oxidoreductase, EC 1.5.1.3
   dihydrofolic acid + 3 H+ + NADPH -> NADP(+) + THF  (cytoplasm)
   Genes: DFR1 [KLMA_20779]

6. 5,10-methylenetetrahydrofolate:NADP+ oxidoreductase, EC 1.5.1.5
   5,10-methylenetetrahydrofolate + NADP(+) <-> 5,10-methenyl-THF + NADPH  (cytoplasm)
   Genes: ADE3 [KLMA_60087] or MIS1 [KLMA_70359]

7. 5,10-methylenetetrahydrofolate:NAD+ oxidoreductase, EC 1.5.1.15
   5,10-methylenetetrahydrofolate + NAD <-> 5,10-methenyl-THF + NADH  (cytoplasm)
   Genes: folD [KLMA_10419]

8. 5-phospho-ribosyl-glycineamide[c]+5,10-methenyl-THF[c]+H2O[c] => 5-phosphoribosyl-N-formylglycineamide[c]+H+[c]+THF[c], EC 2.1.2.2
   5-phospho-ribosyl-glycineamide + 5,10-methenyl-THF + H2O -> 5-phosphoribosyl-N-formylglycineamide + THF  (cytoplasm)
   Genes: ADE8 [KLMA_30650]

9. dihydrofolate:NADP+ oxidoreductase, EC 1.5.1.3
   dihydrofolic acid + NADP(+) <-> folate + H+ + NADPH  (cytoplasm)
   Genes: DFR1 [KLMA_20779]

10. 5,6,7,8-tetrahydrofolate:NAD+ oxidoreductase, EC 1.5.1.3
   folate + 4 H+ + 2 NADH -> 2 NAD + THF  (cytoplasm)
   Genes: DFR1 [KLMA_20779]

11. 5,6,7,8-tetrahydrofolate:NADP+ oxidoreductase, EC 1.5.1.3
   folate + 4 H+ + 2 NADPH -> 2 NADP(+) + THF  (cytoplasm)
   Genes: DFR1 [KLMA_20779]

12. dihydrofolate:NAD+ oxidoreductase, EC 1.5.1.3
   dihydrofolic acid + NAD <-> folate + H+ + NADH  (cytoplasm)
   Genes: DFR1 [KLMA_20779]

13. 5,10-methylenetetrahydrofolate:NADP+ oxidoreductase, EC 1.5.1.5
   5,10-methylenetetrahydrofolate + NADP(+) <-> 5,10-methenyl-THF + NADPH  (mitochondrion)
   Genes: ADE3 [KLMA_60087] or MIS1 [KLMA_70359]

14. 5,10-Methenyltetrahydrofolate 5-hydrolase (decyclizing), EC 3.5.4.9
   5,10-methenyl-THF + H2O <-> 10-formyl-THF + H+  (mitochondrion)
   Genes: ADE3 [KLMA_60087] or MIS1 [KLMA_70359]

15. 10-Formyltetrahydrofolate:L-methionyl-tRNA N-formyltransferase, EC 2.1.2.9
   10-formyl-THF + Met-tRNA(Met) -> fMet-tRNA(fMet) + H+ + THF  (mitochondrion)
   Genes: KLMA_20043

16. Formate:tetrahydrofolate ligase (ADP-forming), EC 6.3.4.3
   ATP + formate + THF -> 10-formyl-THF + ADP + 2 H+ + phosphate  (mitochondrion)
   Genes: ADE3 [KLMA_60087] or MIS1 [KLMA_70359]

17. S-Aminomethyldihydrolipoylprotein:(6S)-tetrahydrofolate aminomethyltransferase (ammonia-forming), EC 2.1.2.10
   5-formyltetrahydrofolic acid + H+ -> 5,10-methenyl-THF + H2O  (cytoplasm)
   Genes: GCV1 [KLMA_50231]

18. 5-Formyltetrahydrofolate cyclo-ligase (ADP-forming), EC 6.3.3.2
   5-formyltetrahydrofolic acid + ATP -> 5,10-methenyl-THF + ADP + phosphate  (cytoplasm)
   Genes: FAU1 [KLMA_10513]

19. 5-methyltetrahydrofolate:NAD+ oxidoreductase, EC 1.5.1.20
   5-methyltetrahydrofolate + NAD <-> 5,10-methylenetetrahydrofolate + H+ + NADH  (cytoplasm)
   Genes: MET12 [KLMA_60378] or MET13 [KLMA_20276]

Genes: KLMA_20043, DFR1, ADE3, MIS1, folD, GCV1, FAU1, ADE8, MET12, MET13

Subsystem: One carbon pool by folate